Automatic matches of the figure's words to Homo sapiens gene names (unchecked): RUMY1, UNG, MSH2, MSH6
Automatic matches of the figure's words to Mus musculus gene names (unchecked): Fam72a, Ung, Msh2, Msh6

Caption: FAM72A antagonizes UNG2 in the G1 phase of the cell cycle, leading to reduced processing of the AID-induced dU in Ig genes, which leads to increased G:U mismatches. The increased G:U lesions can either be replicated to produce transition mutations at G:C basepairs, or can engage the mismatch repair system to enhance mutagenesis, or provide DNA lesions, in collaboration with UNG2 that are required for CSR. In the absence of FAM72A, the protein expression and enzymatic activity of UNG2 are enhanced, resulting in increased excision of dU, which favors faithful repair by base excision repair pathway, as evidenced by diminished mutation frequencies in both μ switch region and JH4 region. Furthermore, the accelerated removal of dU in the context of FAM72A deficiency fails to recruit the mismatch repair system in the G1 or S phase, which is required for both CSR and SHM. One question that arises, is why doesn’t CSR increase with increased UNG2 protein/activity in Fam72a−/− B cells? The key is the engagement of the MMR system by FAM72A to induce CSR. First, deleting FAM72A in Msh2−/− CH12 cells and Msh2−/− spleen B cells moderately increases CSR (, ) consistent with an increased UNG2 level and activity inducing larger number of breaks to facilitate CSR. Importantly, CSR is not increased to WT levels. For SHM, the increased UNG2 activity in Fam72a−/− B cells would cause an increase in ssDNA breaks in the V-region, but ultimately lead to faithful repair of the dUs, thereby erasing many AID-induced uracil lesions. Second, removal of either Ung or Msh2 leads to a defect in CSR that is not additive suggesting an interaction between these two proteins during CSR (, ). For SHM, UNG and MMR pathways converge to induce error-prone repair. The exact mechanism likely involves the interruption of faithful MMR repair by uracil excision by UNG2. The interaction between these both pathways has not been formally shown in CSR, although there was evidence for this notion in the literature (e.g. see in). As to how MMR and UNG2 work together to induce CSR is not clear, and requires more work, but the mechanism might be similar to that hypothesized to what occurs during SHM. For CSR, we therefore hypothesize that FAM72A antagonizes UNG2, leading to the accumulation of U:G mispairs that can be engaged by the MMR system to induce CSR.
Paper: FAM72A antagonizes UNG2 to promote mutagenic repair during antibody maturation. Yuqing Feng, et al. Nature. ;600(7888):324-328. PMC9425297, F10
Pathway figure: The role of FAM72A in SHM and CSR
